Integrin signaling influences potential pathways in skeletal muscle insulin sensitivity and muscle regeneration
Hidden pathway: the role of extracellular matrix in type 2 diabetes mellitus–related sarcopenia. Yiping Sun, et al. Front Endocrinol (Lausanne). 2025;16(NA). PMC12040695, F3

Integrin signaling influences potential pathways in skeletal muscle insulin sensitivity and muscle regeneration. The normal activation of integrin signaling regulates macrophage polarization and infiltration and inhibits macrophage transforming growth factor beta (TGF-β)/Smad signaling, thereby improving muscle fibrosis and promoting muscle regeneration. (A) Integrin can activate skeletal muscle regeneration and repair signal pathways such as p38 mitogen-activated protein kinase (MAPK), extracellular signal–regulated kinase (ERK) MAPK, PI3K/Akt, phospholipase C gamma (PLCγ)/protein kinase C (PKC), and signal transducers and activators of transcription (STAT) through interaction with fibroblast growth factor receptor (FGFR). (B) Integrins also activate the ILK/MTORC2/Yap, FAK/ERK, and FAK/IRS1/PI3K/Akt/MTORC1 pathways to synergistically promote skeletal muscle regeneration. (C) Integrins are involved in maintaining the stability of the actin cytoskeleton, (E) promoting insulin signaling pathway activation and (D) muscle capillary neovascularization, and (F) thereby stimulating GLUT4 translocation and increasing glucose uptake and insulin sensitivity

Candidate Homo sapiens genes, from OCR of the figure and alias matching: IRS1, FGFR1, FGFR2, FGFR3, FGFR4, FGFRL1, ILK, PTK2, SLC2A4, ACTA1, ACTA2, ACTB, ACTC1, ACTG1, ACTG2, PIK3CA, PIK3CB, PIK3CD, PIK3CG, PIK3R3, PIK3R4, PIK3R5, PIK3R6, PIK3R1, PIK3R2, MAPKAP1, MTOR, RICTOR, MLST8, EPHB2, MAPK1, MAPK3, MAPK11, MAPK12, MAPK13, MAPK14, MAPK8, MAPK9, MAPK10, CRK, AIMP2, GRAP2, AHSA1, POLDIP2, TGFB1, TGFB2, TGFB3, AKT1, AKT2, AKT3, PRRT2, PRKCA, PRKCB, PRKCD, PRKCE, PRKCG, PRKCH, PRKCI, PRKCQ, PRKCZ, PRKD3, PLCG1, PLCG2, YAP1, SOAT1, STAT1, STAT2, STAT3, STAT4, STAT6, STAT5A, STAT5B, SMAD1, SMAD4, SMAD5, SMAD6, SMAD7, SMAD9, SMAD2, SMAD3, RPTOR
